Metabolism and disposition of opicapone in the rat and metabolic enzymes phenotyping
Metabolism and disposition of opicapone in the rat and metabolic enzymes phenotyping. Ana I. Loureiro, et al. Pharmacol Res Perspect. 2022 Feb;10(1):e00891. PMC8929358, F4

Proposed metabolic pathway for opicapone in rats

Automatic matches of the figure's words to Homo sapiens gene names (unchecked): WAS, AN, HLA-DRB1
